abscisic-aldehyde oxidase
Rhea reaction RHEA:20529

Enzyme classification: EC 1.2.3.14, abscisic-aldehyde oxidase
Equation: 2-cis-(+)-abscisic aldehyde + O2 + H2O = 2-cis-(+)-abscisate + H2O2 + H(+)
Left side:
- 2-cis-(+)-abscisic aldehyde [(+)-abscisic aldehyde]: CHEBI:31157; formula C15H20O3, charge 0; SMILES CC1=CC(=O)CC(C)(C)[C@@]1(O)/C=C/C(C)=C\C=O
- O2 [dioxygen]: CHEBI:15379; formula O2, charge 0; SMILES O=O
- H2O [water]: CHEBI:15377; formula H2O, charge 0; SMILES O
Right side:
- 2-cis-(+)-abscisate [(+)-abscisate]: CHEBI:37569; formula C15H19O4, charge -1; SMILES CC1=CC(=O)CC(C)(C)[C@@]1(O)/C=C/C(C)=C\C(=O)[O-]
- H2O2 [hydrogen peroxide]: CHEBI:16240; formula H2O2, charge 0; SMILES OO
- H(+) [hydron]: CHEBI:15378; formula H, charge 1; SMILES [H+]
Reaction SMILES (left to right): [H]C(=O)/C=C(C)\C=C\[C@@]1(O)C(C)=CC(=O)CC1(C)C.O=O.[H]O[H]>>CC1=CC(=O)CC(C)(C)[C@@]1(O)/C=C/C(C)=C\C(=O)[O-].[H]OO[H].[H+]
Status: approved, chemically balanced.
Gene Ontology function: GO:0010293 abscisic aldehyde oxidase activity
Cross-references: MetaCyc 1.2.3.14-RXN; KEGG R06957
Specific form of: an aldehyde + O2 + H2O = a carboxylate + H2O2 + H(+) (RHEA:16829)

Enzymes curated in Swiss-Prot (1 proteins, 1 organisms):
- Arabidopsis thaliana (Mouse-ear cress): AAO3, Abscisic-aldehyde oxidase (Q7G9P4; physiological direction left-to-right; experimental; PMID:10972874, PMID:11050171)

Literature: PMID:11050171, PMID:10364409, PMID:10972874
